Ortholog: adenine/guanine/hypoxanthine permease
KEGG ortholog K06901
Symbol: pbuG, azgA, ghxP, ghxQ, adeQ

Functional classification
  KEGG Orthology (KO) > Brite Hierarchies > Protein families: signaling and cellular processes > Transporters
  Transporters > Other transporters > Electrochemical potential-driven transporters

Genes in model organisms
  Arabidopsis thaliana (thale cress): AZG1, AZG2
  Escherichia coli K-12 MG1655: adeQ, adeP, ghxP, ghxQ
  Bacillus subtilis subsp. subtilis 168: pbuG, pbuO
  Schizosaccharomyces pombe (fission yeast): SPOM_SPBC887.17
  Oryza sativa japonica (Japanese rice): 4338446, 4350385
  Pseudomonas aeruginosa PAO1: PA1519, PA4719
  Synechocystis sp. PCC 6803: slr0360

Cross-references
  COG: COG2252
  TC: 2.A.40.7

References
  Mansfield TA et al. AtAzg1 and AtAzg2 comprise a novel family of purine transporters in Arabidopsis. FEBS Lett 583:481-6 (2009) doi:10.1016/j.febslet.2008.12.048
  Papakostas K et al. Functional identification of the hypoxanthine/guanine transporters YjcD and YgfQ and the adenine transporters PurP and YicO of Escherichia coli K-12. J Biol Chem 288:36827-40 (2013) doi:10.1074/jbc.M113.523340
